EC 1.3.1.44, trans-2-enoyl-CoA reductase (NAD+) (SABIO-RK enzyme)
Other names: acyl-CoA:NAD+ trans-2-oxidoreductase; trans-2-enoyl-CoA reductase (NAD+)
Class: Oxidoreductases > Acting on the CH-CH group of donors > With NAD(+) or NADP(+) as acceptor

Reactions measured:
- NAD+ + Acyl-CoA <-> NADH + H+ + trans-2,3-Didehydroacyl-CoA
- NAD+ + Butanoyl-CoA <-> NADH + H+ + Crotonoyl-CoA
- NAD+ + Octanoyl-CoA <-> NADH + H+ + trans-Oct-2-enoyl-CoA
- NAD+ + Hexanoyl-CoA <-> NADH + H+ + trans-Hex-2-enoyl-CoA
- H+ + NADPH + Crotonoyl-CoA <-> NADP+ + Butanoyl-CoA
- H+ + NADPH + trans-Hex-2-enoyl-CoA <-> NADP+ + Hexanoyl-CoA